ModelSEED biochemistry: EC 1.2.1 (part 1 of 7)

758 reactions.

pyruvate:NAD+ 2-oxidoreductase (CoA-acetylating) (rxn00154): NAD + CoA + Pyruvate <=> NADH + CO2 + Acetyl-CoA. EC 1.2.1.-, 1.2.1.M10, 1.2.4.1, 1.8.1.4, 2.3.1.12; KEGG R00209; MetaCyc PYRUVDEH-RXN; BiGG PDH, PDHm; Rhea 28042, 28043, 28044, 28045; also called pyruvate dehydrogenase; pyruvate dehydrogenase complex
3-oxopropanoate:NADP+ oxidoreductase (CoA-malonylating) (rxn00532): NADP + CoA + 3-Oxopropanoate <=> NADPH + H+ + Malonyl-CoA. EC 1.2.1.-, 1.2.1.18, 1.2.1.75; KEGG R00740; MetaCyc RXN-8963; Rhea 26446, 26447, 26448, 26449; also called 3-Oxopropanoate:NADP+ oxidoreductase (decarboxylating,; CoA-acetylating); NADP-dependent malonyl CoA reductase; malonate semialdehyde:NADP+ oxidoreductase (malonate semialdehyde-forming)
3-aminopropanal:NAD+ oxidoreductase (rxn00653): H2O + NAD + 3-Aminopropanal => NADH + 2 H+ + beta-Alanine. EC 1.2.1.-, 1.2.1.19, 1.2.1.3, 1.2.1.5; KEGG R00904; MetaCyc RXN-12332, RXN-6382; BiGG ALDD22x; Rhea 30695, 30696, 30697, 30698; also called aldehyde dehydrogenase (3-aminopropanal, NAD); beta-Aminopropion aldehyde:NAD+ oxidoreductase
(S)-lactaldehyde:NAD+ oxidoreductase (rxn01053): H2O + NAD + L-Lactaldehyde => NADH + 2 H+ + L-Lactate. EC 1.2.1.-, 1.2.1.21, 1.2.1.22; dG'0 -10.5 +/- 0.6 kcal/mol (eQuilibrator); KEGG R01446; MetaCyc ALDEHYDE-DEHYDROGENASE-NADORNOP+-RXN, LACTALDDEHYDROG-RXN, RXN-12166; BiGG ALD5_2, LCAD, LCADi, LCADm; Rhea 14277, 14278, 14279, 14280; also called Aldehyde dehydrogenase 5; NAD+ L-lactaldehyde dehydrogenase; lactaldehyde dehydrogenase
4-aminobutanal:NAD+ 1-oxidoreductase (rxn01851): H2O + NAD + 4-Aminobutanal => NADH + 2 H+ + GABA. EC 1.2.1.-, 1.2.1.19, 1.2.1.3; dG'0 -11.2 +/- 0.6 kcal/mol (eQuilibrator); KEGG R02549; MetaCyc AMINOBUTDEHYDROG-RXN; BiGG ABUTD, ABUTDm, U68; Rhea 19105, 19106, 19107, 19108; also called 1-pyrroline dehydrogenase; 4-aminobutanal dehydrogenase; 4-aminobutyraldehyde dehydrogenase; 4-aminobutyraldehyde:NAD+ oxidoreductase
salicylaldehyde:NAD+ oxidoreductase (rxn02107): H2O + NAD + Salicylaldehyde => NADH + 2 H+ + SALC. EC 1.2.1.-, 1.2.1.65; dG'0 -8.5 +/- 0.4 kcal/mol (eQuilibrator); KEGG R02941; MetaCyc 1.2.1.65-RXN; Rhea 18537, 18538, 18539, 18540; also called R_salicylaldehyde_NAD_oxidoreductase; salicylaldehyde dehydrogenase
(S)-3-methyl-2-oxopentanoate:NAD+ 2-oxidoreductase (CoA-methylbutanoylating) (rxn02269): NAD + CoA + 3MOP <=> NADH + CO2 + 2-Methylbutyryl-CoA. EC 1.2.1.-, 1.2.1.25; KEGG R03171; MetaCyc 2KETO-3METHYLVALERATE-RXN; BiGG 3MOPCOAL, OIVD3; Rhea 30907, 30908, 30909, 30910; also called (CoA-methylbutanoylating); (S)-3-methyl-2-oxopentanoate dehydrogenase (acylating); (S)-3-methyl-2-oxopentanoate:NAD+ 2-oxidoreductase; 2-oxoisovalerate dehydrogenase (acylating 3-methyl-2-oxopentanoate)
R04916 (rxn03365): H2O + NAD + 5-(2'-Formylethyl)-4,6-dihydroxypicolinate => NADH + 2 H+ + 5-(2'-Carboxyethyl)-4,6-dihydroxypicolinate. EC 1.2.1.-; dG'0 -9.1 +/- 0.4 kcal/mol (eQuilibrator); KEGG R04916
R04917 (rxn03366): H2O + NADP + 5-(2'-Formylethyl)-4,6-dihydroxypicolinate => NADPH + 2 H+ + 5-(2'-Carboxyethyl)-4,6-dihydroxypicolinate. EC 1.2.1.-; dG'0 -9.1 +/- 0.4 kcal/mol (eQuilibrator); KEGG R04917; MetaCyc RXN-22058
N-succinyl-L-glutamate 5-semialdehyde:NAD+ oxidoreductase (rxn03422): H2O + NAD + N-Succinyl-L-glutamate 5-semialdehyde => NADH + 2 H+ + N-Succinyl-L-glutamate. EC 1.2.1.-, 1.2.1.71; dG'0 -9.3 +/- 0.4 kcal/mol (eQuilibrator); KEGG R05049; MetaCyc SUCCGLUALDDEHYD-RXN; BiGG SGSAD; Rhea 10812, 10813, 10814, 10815; also called AruD; AstD; N-succinylglutamate 5-semialdehyde dehydrogenase; SGSD
Chloroacetaldehyde:NAD+ oxidoreductase (rxn03598): H2O + NAD + 2-Chloroethanal => NADH + 2 H+ + Chloroacetic acid. EC 1.2.1.-, 1.2.1.3; dG'0 -8.6 +/- 0.4 kcal/mol (eQuilibrator); KEGG R05286; MetaCyc ALDXANAU-RXN; Rhea 30047, 30048, 30049, 30050
formaldehyde:NAD+ oxidoreductase (mycothiol-formylating) (rxn03618): NAD + Formaldehyde + Mycothiol <=> NADH + H+ + S-Formylmycothiol. EC 1.2.1.-, 1.2.1.66; dG'0 0.1 +/- 0.6 kcal/mol (eQuilibrator); KEGG R05307
R05649 (rxn03921): H2O + NAD + 1-Hydroxy-2-naphthaldehyde => NADH + 2 H+ + 1-Hydroxy-2-naphthoate. EC 1.2.1.-; dG'0 -8.3 +/- 0.4 kcal/mol (eQuilibrator); KEGG R05649
cis-2-Methyl-5-isopropylhexa-2,5-dienal dehydrogenase (rxn04270): H2O + NAD + cis-2-Methyl-5-isopropylhexa-2,5-dienal => NADH + 2 H+ + cis-2-Methyl-5-isopropylhexa-2,5-dienoic acid. EC 1.2.1.-; dG'0 -8.6 +/- 0.4 kcal/mol (eQuilibrator); KEGG R06407
trans-2-Methyl-5-isopropylhexa-2,5-dienal dehydrogenase (rxn04271): H2O + NAD + trans-2-Methyl-5-isopropylhexa-2,5-dienal => NADH + 2 H+ + trans-2-Methyl-5-isopropylhexa-2,5-dienoic acid. EC 1.2.1.-; dG'0 -8.6 +/- 0.4 kcal/mol (eQuilibrator); KEGG R06408
RXN-5183.c (rxn04658): NADPH + H+ + N2-Acetyl-L-aminoadipyl-delta-phosphate <=> NADP + Phosphate + N2-Acetyl-L-aminoadipate semialdehyde. EC 1.2.1.-; dG'0 -2.7 +/- 0.4 kcal/mol (eQuilibrator); KEGG R06843; MetaCyc RXN-5183
R06914 (rxn04723): H2O + NAD + 3-Methylsalicylaldehyde => NADH + 2 H+ + 3-Methylsalicylate. EC 1.2.1.-; dG'0 -8.5 +/- 0.4 kcal/mol (eQuilibrator); KEGG R06914
R06918 (rxn04727): H2O + NAD + 1-Naphthaldehyde => NADH + 2 H+ + 1-Naphthoic acid. EC 1.2.1.-; dG'0 -8.6 +/- 0.4 kcal/mol (eQuilibrator); KEGG R06918
R06928 (rxn04737): H2O + NAD + 2-Naphthaldehyde => NADH + 2 H+ + 2-Naphthoic acid. EC 1.2.1.-; dG'0 -8.6 +/- 0.4 kcal/mol (eQuilibrator); KEGG R06928
R06935 (rxn04744): H2O + NAD + 4-Hydroxymethylsalicylaldehyde => NADH + 2 H+ + 4-Hydroxymethylsalicylate. EC 1.2.1.-; dG'0 -8.5 +/- 0.4 kcal/mol (eQuilibrator); KEGG R06935
R07417 (rxn05126): H2O + NAD + gamma-glutamyl-gamma-butyraldehyde => NADH + 2 H+ + gamma-Glutamyl-GABA. EC 1.2.1.-; dG'0 -8.6 +/- 0.4 kcal/mol (eQuilibrator); KEGG R07417; MetaCyc RXN0-3922; Rhea 42340, 42341, 42342, 42343
R07418 (rxn05127): H2O + NADP + gamma-glutamyl-gamma-butyraldehyde => NADPH + 2 H+ + gamma-Glutamyl-GABA. EC 1.2.1.-; dG'0 -8.6 +/- 0.4 kcal/mol (eQuilibrator); KEGG R07418; MetaCyc RXN0-3922; BiGG GGGABADr, GGLUGABDH; Rhea 28410, 28411, 28412, 28413; also called gamma-glutamyl-gamma aminobutyric acid dehydrogenase; gammaglutamyl-gamma-aminobutyraldehyde dehydrogenase
R08086 (rxn07875): H2O + NAD + Geranial => NADH + 2 H+ + Geranic acid. EC 1.2.1.-, 1.2.1.86; dG'0 -8.6 +/- 0.4 kcal/mol (eQuilibrator); KEGG R08086; MetaCyc RXN-11970; Rhea 34351, 34352, 34353, 34354; also called geranal dehydrogenase; geranial:NAD+ oxidoreductase
R08087 (rxn07876): H2O + NAD + (R)-(+)-Citronellal => NADH + 2 H+ + Citronellate. EC 1.2.1.-; dG'0 -8.6 +/- 0.4 kcal/mol (eQuilibrator); KEGG R08087
R08096 (rxn07885): H2O + NAD + (S)-(-)-Citronellal => NADH + 2 H+ + Citronellate. EC 1.2.1.-; dG'0 -8.6 +/- 0.4 kcal/mol (eQuilibrator); KEGG R08096
2-Oxoglutarate dehydrogenase complex (rxn08094): NAD + CoA + 2-Oxoglutarate <=> NADH + CO2 + Succinyl-CoA. EC 1.2.1.M9, 1.2.4.2, 1.8.1.4, 2.3.1.61; KEGG R08549; MetaCyc 2OXOGLUTARATEDEH-RXN; BiGG AKGD, AKGDH, KGD1, TEST_AKGDH; Rhea 27786, 27787, 27788, 27789; also called 2-Oxogluterate dehydrogenase; 2-oxoglutarare dehydrogenase system; 2-oxoglutarate dehydrogenation; Alpha-ketoglutarate dehydrogenase
propanal:NAD+ oxidoreductase (CoA-acylating) (rxn09944): NAD + CoA + Propanal <=> NADH + H+ + Propionyl-CoA. EC 1.2.1.-, 1.2.1.87; KEGG R09097; MetaCyc RXN-12736; BiGG MMSAD2; Rhea 36027, 36028, 36029, 36030; also called methylmalonate-semialdehyde dehydrogenase (propanol); propanal dehydrogenase (acetylating); propanal:NAD+ oxidoreductase (CoA-propanoylating)
2-Oxobutanoate dehydrogenase (rxn12777): NAD + CoA + 2-Oxobutyrate <=> NADH + CO2 + Propionyl-CoA. EC 1.2.1.M8; MetaCyc RXN-7790; BiGG OBDHc, OBDHm; Rhea 33223, 33224, 33225, 33226
long-chain-primary-alcohol:NADP+ oxidoreductase (CoA-acylating) (rxn16312): 2 NADPH + 2 H+ + Long-chain acyl-CoA <=> 2 NADP + CoA + 1-Alcohol. EC 1.2.1.-; KEGG R09470; not balanced as written (MI:C:-2/H:-5/R:1)
LysW-gamma-L-alpha-aminoadipate 6-semialdehyde:NADP+ 6-oxidoreductase (phosphorylating) (rxn16619): NADPH + H+ + LysW-gamma-L-alpha-aminoadipyl 6-phosphate <=> NADP + Phosphate + LysW-gamma-L-alpha-aminoadipate 6-semialdehyde. EC 1.2.1.-, 1.2.1.ag; KEGG R09777; MetaCyc RXN-5183
4'-apo-beta,psi-carotenal:NAD+ oxidoreductase (rxn16625): H2O + NAD + 4'-Apo-beta,psi-caroten-4'-al => NADH + 2 H+ + Neurosporaxanthin. EC 1.2.1.-, 1.2.1.82; dG'0 -8.6 +/- 0.4 kcal/mol (eQuilibrator); KEGG R09783; MetaCyc RXN-11998; Rhea 31515, 31516, 31517, 31518; also called beta-apo-4'-carotenal oxygenase
L-Aspartate-4-semialdehyde:NAD+ oxidoreductase (rxn16646): H2O + NAD + L-Aspartate4-semialdehyde => NADH + L-Aspartate + 2 H+. EC 1.2.1.-, 1.2.1.M5; KEGG R09805; MetaCyc RXN-18427; Rhea 45764, 45765, 45766, 45767
2KETO-3METHYLVALERATE-RXN.c (rxn17744): NAD + CoA + 3MOP <=> NADH + CO2 + 2-Methylbutyryl-CoA. EC 1.2.1.-, 1.2.1.25; KEGG R03171; MetaCyc 2KETO-3METHYLVALERATE-RXN; BiGG 3MOPCOAL, OIVD3; Rhea 30907, 30908, 30909, 30910; also called (CoA-methylbutanoylating); (S)-3-methyl-2-oxopentanoate dehydrogenase (acylating); (S)-3-methyl-2-oxopentanoate:NAD+ 2-oxidoreductase; (S)-3-methyl-2-oxopentanoate:NAD+ 2-oxidoreductase (CoA-methylbutanoylating); obsolete duplicate of rxn02269, rxn27533, rxn37658
2-oxoglutarate dehydrogenase complex (rxn17745): NAD + CoA + 2-Oxoglutarate <=> NADH + CO2 + Succinyl-CoA. EC 1.2.1.M9, 1.2.4.2, 1.8.1.4, 2.3.1.61; KEGG R08549; MetaCyc 2OXOGLUTARATEDEH-RXN; BiGG AKGD, AKGDH, KGD1, TEST_AKGDH; Rhea 27786, 27787, 27788, 27789; also called 2-Oxogluterate dehydrogenase; 2-oxoglutarare dehydrogenase system; 2-oxoglutarate dehydrogenation; Alpha-ketoglutarate dehydrogenase; obsolete duplicate of rxn08094
NADP+ L-lactaldehyde dehydrogenase (rxn19115): H2O + NADP + L-Lactaldehyde => NADPH + 2 H+ + L-Lactate. EC 1.2.1.-; dG'0 -10.5 +/- 0.6 kcal/mol (eQuilibrator); MetaCyc ALDEHYDE-DEHYDROGENASE-NADORNOP+-RXN, RXN-12165
ABAL dehydrogenase (rxn19161): H2O + NAD + 4-Aminobutanal => NADH + 2 H+ + GABA. EC 1.2.1.-, 1.2.1.19, 1.2.1.3; dG'0 -11.2 +/- 0.6 kcal/mol (eQuilibrator); KEGG R02549; MetaCyc AMINOBUTDEHYDROG-RXN; BiGG ABUTD, ABUTDm, U68; Rhea 19105, 19106, 19107, 19108; also called 1-pyrroline dehydrogenase; 4-aminobutanal dehydrogenase; 4-aminobutanal:NAD+ 1-oxidoreductase; 4-aminobutyraldehyde dehydrogenase; obsolete duplicate of rxn01851, rxn30209
CYDTER-RXN.c (rxn19342): H2O + NAD + 4-carboxybenzaldehyde => NADH + 2 H+ + Terephthalate. EC 1.2.1.-; dG'0 -8.9 +/- 0.4 kcal/mol (eQuilibrator); MetaCyc CYDTER-RXN
PYRUVDEH-RXN.d (rxn20656): NAD + CoA + Pyruvate <=> NADH + CO2 + Acetyl-CoA. EC 1.2.1.-, 1.2.1.M10, 1.2.4.1, 1.8.1.4, 2.3.1.12; KEGG R00209; MetaCyc PYRUVDEH-RXN; BiGG PDH, PDHm; Rhea 28042, 28043, 28044, 28045; also called pyruvate dehydrogenase; pyruvate dehydrogenase complex; pyruvate:NAD+ 2-oxidoreductase (CoA-acetylating); obsolete duplicate of rxn00154, rxn30418
RXN-12000.c (rxn22302): H2O + apo-4'-lycopenal + NAD-P-OR-NOP <=> NADPH + H+ + apo-4'-lycopenoate. EC 1.2.1.-; MetaCyc RXN-12000; not balanced as written (MI:H:-1/O:3/P:1/R:-1|CI:-3)
RXN-12157.c (rxn22477): H2O + NADP + 22-Oxo-docosanoate => NADPH + 2 H+ + Docosanedioate. EC 1.2.1.-; dG'0 -9.0 +/- 0.4 kcal/mol (eQuilibrator); MetaCyc RXN-12157
RXN-12332.x (rxn22781): H2O + NAD + 3-Aminopropanal => NADH + 2 H+ + beta-Alanine. EC 1.2.1.-, 1.2.1.19, 1.2.1.3, 1.2.1.5; KEGG R00904; MetaCyc RXN-12332, RXN-6382; BiGG ALDD22x; Rhea 30695, 30696, 30697, 30698; also called 3-aminopropanal:NAD+ oxidoreductase; aldehyde dehydrogenase (3-aminopropanal, NAD); beta-Aminopropion aldehyde:NAD+ oxidoreductase; obsolete duplicate of rxn00653, rxn28322, rxn31895
phosphonoacetaldehyde dehydrogenase (rxn22959): H2O + NAD + Phosphonoacetaldehyde => NADH + 2 H+ + Fosfonet. EC 1.2.1.-; dG'0 -9.4 +/- 0.6 kcal/mol (eQuilibrator); MetaCyc RXN-12513; Rhea 58152, 58153, 58154, 58155
hexanal dehydrogenase (rxn23006): CoA + hexanal + NAD-P-OR-NOP <=> H+ + Hexanoyl-CoA + NADH-P-OR-NOP. EC 1.2.1.-; MetaCyc RXN-12568
3-oxo-24-ethyl-26-al-cholest-4-ene dehydrogenase (rxn23181): H2O + NAD + 3-oxo-24-ethyl-26-al-cholest-4-ene => NADH + 2 H+ + 3-oxo-24-ethyl-cholest-4-en-26-oate. EC 1.2.1.-; dG'0 -8.6 +/- 0.4 kcal/mol (eQuilibrator); MetaCyc RXN-12786
3-oxocholest-4-en-26-al 26-oxidoreductase (rxn23198): H2O + NAD + 3-oxocholest-4-en-26-al => NADH + 2 H+ + 3-oxocholest-4-en-26-oate. EC 1.2.1.-; dG'0 -8.6 +/- 0.4 kcal/mol (eQuilibrator); MetaCyc RXN-12849
3-succinoylsemialdehyde-pyridine dehydrogenase (rxn23374): H2O + NADP + 4-Oxo-1-(3-pyridyl)-1-butanone => NADPH + 2 H+ + 3-Succinoylpyridine. EC 1.2.1.-, 1.2.1.83; dG'0 -8.6 +/- 0.4 kcal/mol (eQuilibrator); KEGG R10105; MetaCyc RXN-13089; Rhea 34215, 34216, 34217, 34218; also called 4-oxo-4-(pyridin-3-yl)butanal:NADP+ oxidoreductase
long-chain acyl-CoA reductase (rxn23520): NAD + CoA + Long-Chain-Aldehydes <=> NADH + H+ + Fatty-Acyl-CoA. EC 1.2.1.-; MetaCyc RXN-13273; not balanced as written (MI:C:-12/H:-24)
long-chain acyl-CoA reductase (rxn23522): NAD + CoA + Long-Chain-Aldehydes <=> NADH + H+ + Fatty-Acyl-CoA. EC 1.2.1.-; MetaCyc RXN-13273; not balanced as written (MI:C:-12/H:-24); obsolete duplicate of rxn23520
(Z)-15-tetracosenoyl-CoA reductase (rxn23548): NAD + CoA + (15Z)-tetracos-15-enal <=> NADH + H+ + Nervonoyl-CoA. EC 1.2.1.-; dG'0 -1.6 +/- 0.4 kcal/mol (eQuilibrator); MetaCyc RXN-13289
RXN-13293.c (rxn23550): NADH + H+ + Long-Chain-Aldehydes <=> NAD + Long-chain-alcohols. EC 1.2.1.-; MetaCyc RXN-13293
4-hydroxybenzaldehyde dehydrogenase (rxn23643): H2O + p-Hydroxybenzaldehyde + NAD-P-OR-NOP <=> 2 H+ + 4-Hydroxybenzoate + NADH-P-OR-NOP. EC 1.2.1.-; MetaCyc RXN-13394
RXN-2122.c (rxn23773): H2O + NADP + 18-Oxooleate => NADPH + 2 H+ + Octadec-9-ene-1,18-dioic-acid. EC 1.2.1.-; dG'0 -9.0 +/- 0.4 kcal/mol (eQuilibrator); MetaCyc RXN-16417, RXN-2122
RXN-6903.c (rxn24214): H+ + 4-Oxobutanoate + NADH-P-OR-NOP <=> 4-Hydroxybutanoate + NAD-P-OR-NOP. EC 1.2.1.-, 1.2.1.16; MetaCyc RXN-6903
RXN-7790.c (rxn24440): NAD + CoA + 2-Oxobutyrate <=> NADH + CO2 + Propionyl-CoA. EC 1.2.1.M8; MetaCyc RXN-7790; BiGG OBDHc, OBDHm; Rhea 33223, 33224, 33225, 33226; also called 2-Oxobutanoate dehydrogenase; obsolete duplicate of rxn12777
RXN-8055.c (rxn24584): H2O + NADP + (11R)-dihydroartemisinic aldehyde => NADPH + 2 H+ + dihydroarteannuic acid. EC 1.2.1.-; dG'0 -8.6 +/- 0.4 kcal/mol (eQuilibrator); MetaCyc RXN-8055; Rhea 60684, 60685, 60686, 60687
RXN-8237.c (rxn24715): NAD + O2 + bixin aldehyde => NADH + H+ + Norbixin. EC 1.2.1.-; MetaCyc RXN-8237; not balanced as written (CI:-2)
fatty acyl-CoA reductase (alcohol-forming) (rxn25507): 2 NADPH + 2 H+ + Fatty-Acyl-CoA <=> 2 NADP + CoA + Long-chain-alcohols. EC 1.2.1.-; MetaCyc RXN-9344; not balanced as written (MI:C:12/H:24)
RXN-9803.c (rxn25848): H2O + NADP + 16-Oxo-palmitate => NADPH + 2 H+ + Hexadecanedioate. EC 1.2.1.-; dG'0 -9.0 +/- 0.4 kcal/mol (eQuilibrator); MetaCyc RXN-9803
RXN0-3922.c (rxn26069): H2O + gamma-glutamyl-gamma-butyraldehyde + NAD-P-OR-NOP <=> 2 H+ + gamma-Glutamyl-GABA + NADH-P-OR-NOP. EC 1.2.1.-; MetaCyc RXN0-3922
RXN0-5455.c (rxn26348): H2O + NAD + 3-Hydroxypropanal => NADH + 2 H+ + Hydracrylic acid. EC 1.2.1.-; MetaCyc RXN0-5455
RXNQT-4192.c (rxn27019): 2 NADPH + 2 H+ + VERY-LONG-CHAIN-FATTY-ACYL-COA <=> 2 NADP + CoA + Very-Long-Chain-Alcohols. EC 1.2.1.-; MetaCyc RXNQT-4192
RXNQT-4192.r (rxn27023): 2 NADPH + 2 H+ + VERY-LONG-CHAIN-FATTY-ACYL-COA <=> 2 NADP + CoA + Very-Long-Chain-Alcohols. EC 1.2.1.-; MetaCyc RXNQT-4192; obsolete duplicate of rxn27019
2KETO-3METHYLVALERATE-RXN.m (rxn27533): NAD + CoA + 3MOP <=> NADH + CO2 + 2-Methylbutyryl-CoA. EC 1.2.1.-, 1.2.1.25; KEGG R03171; MetaCyc 2KETO-3METHYLVALERATE-RXN; BiGG 3MOPCOAL, OIVD3; Rhea 30907, 30908, 30909, 30910; also called (CoA-methylbutanoylating); (S)-3-methyl-2-oxopentanoate dehydrogenase (acylating); (S)-3-methyl-2-oxopentanoate:NAD+ 2-oxidoreductase; (S)-3-methyl-2-oxopentanoate:NAD+ 2-oxidoreductase (CoA-methylbutanoylating); obsolete duplicate of rxn02269, rxn17744, rxn37658
RXN-6382.m.chlamyexp.NAD_NADH (rxn28322): H2O + NAD + 3-Aminopropanal => NADH + 2 H+ + beta-Alanine. EC 1.2.1.-, 1.2.1.19, 1.2.1.3, 1.2.1.5; KEGG R00904; MetaCyc RXN-12332, RXN-6382; BiGG ALDD22x; Rhea 30695, 30696, 30697, 30698; also called 3-aminopropanal:NAD+ oxidoreductase; aldehyde dehydrogenase (3-aminopropanal, NAD); beta-Aminopropion aldehyde:NAD+ oxidoreductase; obsolete duplicate of rxn00653, rxn22781, rxn31895
RXN-6903.m (rxn28329): H+ + 4-Oxobutanoate + NADH-P-OR-NOP <=> 4-Hydroxybutanoate + NAD-P-OR-NOP. EC 1.2.1.-, 1.2.1.16; MetaCyc RXN-6903; obsolete duplicate of rxn24214
RXNQT-4365.c (rxn28952): NADPH + 3 H+ + Fatty-Acyl-CoA <=> NADP + CoA + Primary-Alcohols. EC 1.2.1.-; not balanced as written (CI:-2)
Aldehyde dehydrogenase 5, mitochondrial (rxn30087): H2O + NAD + L-Lactaldehyde => NADH + 2 H+ + L-Lactate. EC 1.2.1.-, 1.2.1.21, 1.2.1.22; dG'0 -10.5 +/- 0.6 kcal/mol (eQuilibrator); KEGG R01446; MetaCyc ALDEHYDE-DEHYDROGENASE-NADORNOP+-RXN, LACTALDDEHYDROG-RXN, RXN-12166; BiGG ALD5_2, LCAD, LCADi, LCADm; Rhea 14277, 14278, 14279, 14280; also called (S)-lactaldehyde:NAD+ oxidoreductase; Aldehyde dehydrogenase 5; NAD+ L-lactaldehyde dehydrogenase; lactaldehyde dehydrogenase; obsolete duplicate of rxn01053
Aldehyde dehydrogenase, mitochondrial 1 (rxn30209): H2O + NAD + 4-Aminobutanal => NADH + 2 H+ + GABA. EC 1.2.1.-, 1.2.1.19, 1.2.1.3; dG'0 -11.2 +/- 0.6 kcal/mol (eQuilibrator); KEGG R02549; MetaCyc AMINOBUTDEHYDROG-RXN; BiGG ABUTD, ABUTDm, U68; Rhea 19105, 19106, 19107, 19108; also called 1-pyrroline dehydrogenase; 4-aminobutanal dehydrogenase; 4-aminobutanal:NAD+ 1-oxidoreductase; 4-aminobutyraldehyde dehydrogenase; obsolete duplicate of rxn01851, rxn19161
pyruvate dehydrogenase (rxn30418): NAD + CoA + Pyruvate <=> NADH + CO2 + Acetyl-CoA. EC 1.2.1.-, 1.2.1.M10, 1.2.4.1, 1.8.1.4, 2.3.1.12; KEGG R00209; MetaCyc PYRUVDEH-RXN; BiGG PDH, PDHm; Rhea 28042, 28043, 28044, 28045; also called pyruvate dehydrogenase complex; pyruvate:NAD+ 2-oxidoreductase (CoA-acetylating); obsolete duplicate of rxn00154, rxn20656
1.2.1.13-RXN (rxn30562): NADP + Phosphate + Glyceraldehyde3-phosphate <=> NADPH + 2 H+ + DPG. EC 1.2.1.13-; dG'0 -7.2 +/- 1.5 kcal/mol (dGPredictor)
1.2.1.9-RXN (rxn30563): NADP + Glyceraldehyde3-phosphate => NADPH + 3-Phosphoglycerate. EC 1.2.1.9-; dG'0 -45.0 +/- 1.5 kcal/mol (dGPredictor); not balanced as written (MI:O:1|CI:-2)
R_salicylaldehyde_NAD__oxidoreductase (rxn31435): H2O + NAD + Salicylaldehyde => NADH + 2 H+ + SALC. EC 1.2.1.-, 1.2.1.65; dG'0 -8.5 +/- 0.4 kcal/mol (eQuilibrator); KEGG R02941; MetaCyc 1.2.1.65-RXN; Rhea 18537, 18538, 18539, 18540; also called R_salicylaldehyde_NAD_oxidoreductase; salicylaldehyde dehydrogenase; salicylaldehyde:NAD+ oxidoreductase; obsolete duplicate of rxn02107, rxn32766, rxn32767
3-aminopropanal:NAD+ oxidoreductase (rxn31895): H2O + NAD + 3-Aminopropanal => NADH + 2 H+ + beta-Alanine. EC 1.2.1.-, 1.2.1.19, 1.2.1.3, 1.2.1.5; KEGG R00904; MetaCyc RXN-12332, RXN-6382; BiGG ALDD22x; Rhea 30695, 30696, 30697, 30698; also called aldehyde dehydrogenase (3-aminopropanal, NAD); beta-Aminopropion aldehyde:NAD+ oxidoreductase; obsolete duplicate of rxn00653, rxn22781, rxn28322
salicylaldehyde:NAD+ oxidoreductase (rxn32766): H2O + NAD + Salicylaldehyde => NADH + 2 H+ + SALC. EC 1.2.1.-, 1.2.1.65; dG'0 -8.5 +/- 0.4 kcal/mol (eQuilibrator); KEGG R02941; MetaCyc 1.2.1.65-RXN; Rhea 18537, 18538, 18539, 18540; also called R_salicylaldehyde_NAD_oxidoreductase; salicylaldehyde dehydrogenase; obsolete duplicate of rxn02107, rxn31435, rxn32767
salicylaldehyde:NAD+ oxidoreductase (rxn32767): H2O + NAD + Salicylaldehyde => NADH + 2 H+ + SALC. EC 1.2.1.-, 1.2.1.65; dG'0 -8.5 +/- 0.4 kcal/mol (eQuilibrator); KEGG R02941; MetaCyc 1.2.1.65-RXN; Rhea 18537, 18538, 18539, 18540; also called R_salicylaldehyde_NAD_oxidoreductase; salicylaldehyde dehydrogenase; obsolete duplicate of rxn02107, rxn31435, rxn32766
N-succinyl-L-glutamate 5-semialdehyde:NAD+ oxidoreductase (rxn32844): H2O + NAD + N-Succinyl-L-glutamate 5-semialdehyde => NADH + 2 H+ + N-Succinyl-L-glutamate. EC 1.2.1.-, 1.2.1.71; dG'0 -9.3 +/- 0.4 kcal/mol (eQuilibrator); KEGG R05049; MetaCyc SUCCGLUALDDEHYD-RXN; BiGG SGSAD; Rhea 10812, 10813, 10814, 10815; also called AruD; AstD; N-succinylglutamate 5-semialdehyde dehydrogenase; SGSD; obsolete duplicate of rxn03422
- (rxn33686): H2O + NAD + 2-Naphthaldehyde => NADH + 2 H+ + 2-Naphthoic acid. EC 1.2.1.-; dG'0 -8.6 +/- 0.4 kcal/mol (eQuilibrator); KEGG R06928; obsolete duplicate of rxn04737
hexanal dehydrogenase (rxn37162): NADP + CoA + hexanal <=> NADPH + H+ + Hexanoyl-CoA. EC 1.2.1.-; dG'0 -1.6 +/- 0.4 kcal/mol (eQuilibrator); MetaCyc RXN-12568
hexanal dehydrogenase (rxn37163): NAD + CoA + hexanal <=> NADH + H+ + Hexanoyl-CoA. EC 1.2.1.-; dG'0 -1.6 +/- 0.4 kcal/mol (eQuilibrator); MetaCyc RXN-12568
(S)-3-methyl-2-oxopentanoate dehydrogenase (acylating) (rxn37658): NAD + CoA + 3MOP <=> NADH + CO2 + 2-Methylbutyryl-CoA. EC 1.2.1.-, 1.2.1.25; KEGG R03171; MetaCyc 2KETO-3METHYLVALERATE-RXN; BiGG 3MOPCOAL, OIVD3; Rhea 30907, 30908, 30909, 30910; also called (CoA-methylbutanoylating); (S)-3-methyl-2-oxopentanoate:NAD+ 2-oxidoreductase; (S)-3-methyl-2-oxopentanoate:NAD+ 2-oxidoreductase (CoA-methylbutanoylating); 2-oxoisovalerate dehydrogenase (acylating 3-methyl-2-oxopentanoate); obsolete duplicate of rxn02269, rxn17744, rxn27533
RXNQT-4365.c.araexp.CPD-7875_TETRADECANOYL-COA (rxn37854): NADPH + 3 H+ + Myristoyl-CoA <=> NADP + CoA + 1-tetradecanol. EC 1.2.1.-; dG'0 8.2 +/- 0.8 kcal/mol (eQuilibrator); not balanced as written (CI:-2)
RXN-5183.d (rxn38380): NADPH + H+ + N2-Acetyl-L-aminoadipyl-delta-phosphate <=> NADP + Phosphate + N2-Acetyl-L-aminoadipate semialdehyde. EC 1.2.1.-; dG'0 -2.7 +/- 0.4 kcal/mol (eQuilibrator); KEGG R06843; MetaCyc RXN-5183; obsolete duplicate of rxn04658
unnamed reaction (rxn43845): H2O + NAD + Isopyridoxal => NADH + 2 H+ + 5-Pyridoxate. EC 1.2.1.M12; dG'0 -8.6 +/- 0.4 kcal/mol (eQuilibrator); MetaCyc RXN-19620; Rhea 57936, 57937, 57938, 57939
unnamed reaction (rxn45806): NADP + PPi + AMP + (2S)-2-amino-3-(4-hydroxyphenyl)propanal <=> ATP + NADPH + H+ + L-Tyrosine. EC 1.2.1.ah; MetaCyc RXN-19914; Rhea 57412, 57413, 57414, 57415
NAD-linked formaldehyde dehydrogenase (rxn09567): NAD + GSH + Formaldehyde <=> NADH + H+ + S-Formylglutathione. EC 1.2.1.1; dG'0 0.4 +/- 0.6 kcal/mol (eQuilibrator); BiGG FALDH, SFA1_1; also called Formaldehyde dehydrogenase (glutathione); Formic dehydrogenase; S-(hydroxymethyl)glutathione dehydrogenase; formaldehyde dehydrogenase
Formaldehyde dehydrogenase (glutathione) (rxn33704): NAD + GSH + Formaldehyde <=> NADH + H+ + S-Formylglutathione. EC 1.2.1.1; dG'0 0.4 +/- 0.6 kcal/mol (eQuilibrator); BiGG FALDH, SFA1_1; also called Formic dehydrogenase; NAD-linked formaldehyde dehydrogenase; S-(hydroxymethyl)glutathione dehydrogenase; formaldehyde dehydrogenase; obsolete duplicate of rxn09567
Formate dehydrogenase (rxn27862): Formate + H+ + MK-8 <=> CO2 + Menaquinol 8. EC 1.2.1.2
Acetaldehyde:NAD+ oxidoreductase (rxn00506): H2O + NAD + Acetaldehyde => NADH + Acetate + 2 H+. EC 1.2.1.3, 1.2.1.5; dG'0 -9.8 +/- 0.4 kcal/mol (eQuilibrator); KEGG R00710; MetaCyc ALDEHYDE-DEHYDROGENASE-NADORNOP+-RXN, RXN66-3; BiGG ALD2, ALD3, ALD4_1, ALDD2x, ALDD2xm, ALDD2xr; Rhea 25294, 25295, 25296, 25297; also called Aldehyde dehydrogenase [NAD(P)+] 1; Potassium-activated aldehyde dehydrogenase; acetaldehyde dehydrogenase (NAD+); aldehyde dehydrogenase (acetaldehyde, NAD)
Acetaldehyde:NADP+ oxidoreductase (rxn00507): H2O + NADP + Acetaldehyde => NADPH + Acetate + 2 H+. EC 1.2.1.3, 1.2.1.4, 1.2.1.5; dG'0 -9.8 +/- 0.4 kcal/mol (eQuilibrator); KEGG R00711; MetaCyc ALDEHYDE-DEHYDROGENASE-NADORNOP+-RXN, RXN0-3962; BiGG ALD4_2, ALD5_1, ALD6, ALDD2y, ALDD2ym; Rhea 25298, 25299, 25300, 25301; also called Magnesium-activated aldehyde dehydrogenase; Potassium-activated aldehyde dehydrogenase; aldehyde dehydrogenase (acetaldehyde, NADP); aldehyde dehydrogenase (acetylaldehyde, NADP)
D-Glyceraldehyde:NAD+ oxidoreductase (rxn01286): H2O + NAD + D-Glyceraldehyde => NADH + 2 H+ + Glycerate. EC 1.2.1.3; dG'0 -11.7 +/- 1.5 kcal/mol (dGPredictor); KEGG R01752; MetaCyc GLYCERALDEHYDE-DEHYDRO-RXN; BiGG ALDD8x, GLYALDDr; Rhea 30783, 30784, 30785, 30786; also called Aldehyde dehydrogenase (NAD+); D-Glyceraldehyde dehydrogenase; Glyceraldehyde dehydrogenase (NAD+); aldehyde dehydrogenase (D-glyceraldehyde, NAD)
4-Aminobutyraldehyde:NAD+ oxidoreductase (rxn01459): H2O + NADP + 4-Aminobutanal => NADPH + 2 H+ + GABA. EC 1.2.1.3; dG'0 -11.2 +/- 0.6 kcal/mol (eQuilibrator); KEGG R01986; MetaCyc RXN-14209; Rhea 30803, 30804, 30805, 30806
Indole-3-acetaldehyde:NAD+ oxidoreductase (rxn01937): H2O + NAD + Indoleacetaldehyde => NADH + 2 H+ + Indoleacetate. EC 1.2.1.3; dG'0 -8.6 +/- 0.4 kcal/mol (eQuilibrator); KEGG R02678; MetaCyc RXN-10715, RXN-5581; BiGG ALDD20xm; Rhea 30867, 30868, 30869, 30870; also called aldehyde dehydrogenase (indole-3-acetaldehyde, NAD); indole acetaldehyde dehydrogenase
2-Propyn-1-al:NAD+ oxidoreductase (rxn02106): H2O + NAD + 2-Propyn-1-al => NADH + 2 H+ + Propynoate. EC 1.2.1.3; dG'0 -8.6 +/- 0.4 kcal/mol (eQuilibrator); KEGG R02940; MetaCyc RXN-14224; Rhea 30879, 30880, 30881, 30882
D-Glucuronolactone:NAD+ oxidoreductase (rxn02122): 2 H2O + NAD + Glucurone <=> NADH + 3 H+ + D-Glucarate. EC 1.2.1.3; KEGG R02957; BiGG ALDD32; also called aldehyde dehydrogenase (D-Glucuronolactone, NADH)
4-Trimethylammoniobutanal:NAD+ 1-oxidoreductase (rxn02350): H2O + NAD + 4-Trimethylammoniobutanal => NADH + 2 H+ + gamma-butyrobetaine. EC 1.2.1.3, 1.2.1.47; dG'0 -8.2 +/- 0.4 kcal/mol (eQuilibrator); KEGG R03283; MetaCyc 1.2.1.47-RXN; Rhea 17985, 17986, 17987, 17988; also called 4-N-trimethylaminobutyraldehyde dehydrogenase; 4-Trimethylammoniobutanal:NAD+ oxidoreductase; 4-trimethylaminobutyraldehyde dehydrogenase; 4-trimethylammoniobutyraldehyde dehydrogenase
(S)-Methylmalonate semialdehyde:NAD+ oxidoreductase (rxn02729): H2O + NAD + 3-Oxo-2-methylpropanoate => NADH + 2 H+ + Methylmalonate. EC 1.2.1.3; dG'0 -8.7 +/- 0.5 kcal/mol (eQuilibrator); KEGG R03869; BiGG ALDD4x; also called aldehyde dehydrogenase (methylmalonate semialdehyde, NAD)
Imidazole acetaldehyde:NAD+ oxidoreductase (rxn02853): H2O + NAD + Imidazole acetaldehyde => NADH + H+ + 4-Imidazoleacetate. EC 1.2.1.3; KEGG R04065; MetaCyc RXN-10089; BiGG ALDD20x; Rhea 31059, 31060, 31061, 31062; also called imidazole acetaldehyde reductase
3alpha,7alpha-Dihydroxy-5beta-cholestan-26-al:NAD+ oxidoreductase (rxn03106): H2O + NAD + 3alpha,7alpha-Dihydroxy-5beta-cholestan-26-al => NADH + 2 H+ + 3alpha,7alpha-Dihydroxy-5beta-cholestanate. EC 1.2.1.3; dG'0 -8.6 +/- 0.4 kcal/mol (eQuilibrator); KEGG R04506
3,4-Dihydroxymandelaldehyde:NAD+ oxidoreductase (rxn03335): H2O + NAD + 3,4-Dihydroxymandelaldehyde => NADH + 2 H+ + Dihydroxymandelic acid. EC 1.2.1.3, 1.2.1.5; dG'0 -8.4 +/- 0.4 kcal/mol (eQuilibrator); KEGG R04882; MetaCyc RXN-10912; also called 3,4-dihydroxyphenylglycolaldehyde dehydrogenase
3-Methoxy-4-hydroxyphenylglycolaldehyde:NAD+ oxidoreductase (rxn03343): H2O + NAD + 3-Methoxy-4-hydroxyphenylglycolaldehyde => NADH + 2 H+ + Vanillylmandelic acid. EC 1.2.1.3, 1.2.1.5; dG'0 -8.5 +/- 0.4 kcal/mol (eQuilibrator); KEGG R04891; MetaCyc RXN-10917; also called 3-methoxy-4-hydroxyphenylglycolaldehyde dehydrogenase
5-Hydroxyindoleacetaldehyde:NAD+ oxidoreductase (rxn03354): H2O + NAD + 5-Hydroxyindoleacetaldehyde => NADH + 2 H+ + 5-Hydroxyindoleacetate. EC 1.2.1.3; dG'0 -8.6 +/- 0.4 kcal/mol (eQuilibrator); KEGG R04903; MetaCyc RXN-10780; Rhea 31215, 31216, 31217, 31218; also called 5-hydroxyindole acetaldehyde dehydrogenase
N4-Acetylaminobutanal:NAD+ oxidoreductase (rxn03423): H2O + NAD + N4-Acetylaminobutanal => NADH + 2 H+ + 4-Acetamidobutanoate. EC 1.2.1.3; dG'0 -8.6 +/- 0.4 kcal/mol (eQuilibrator); KEGG R05050; MetaCyc RXN-37; BiGG NABTNO; Rhea 31231, 31232, 31233, 31234
R05119 (rxn03468): H2O + NAD + 3-Butyn-1-al => NADH + 2 H+ + 3-Butynoate. EC 1.2.1.3; dG'0 -8.6 +/- 0.4 kcal/mol (eQuilibrator); KEGG R05119; Rhea 31259, 31260, 31261, 31262; also called 3-Butyn-1-al:NAD+ oxidoreductase
R05237 (rxn03552): H2O + 3-Chloroallyl aldehyde => 3 H+ + trans-3-Chloroacrylic acid. EC 1.2.1.3; dG'0 -22.1 +/- 0.6 kcal/mol (eQuilibrator); KEGG R05237; not balanced as written (CI:2)
ADPglucose:sn-glycerol-3-phosphate 2-beta-D-glucosyltransferase (rxn03553): H2O + 3-Chloroallyl aldehyde => 3 H+ + cis-3-Chloroacrylic acid. EC 1.2.1.3; dG'0 -22.1 +/- 0.6 kcal/mol (eQuilibrator); not balanced as written (CI:2)
Aldehyde:NAD+ oxidoreductase (rxn04234): H2O + NAD + Perillaldehyde => NADH + 2 H+ + Perillic acid. EC 1.2.1.3; dG'0 -8.6 +/- 0.4 kcal/mol (eQuilibrator); KEGG R06366; MetaCyc RXN-14280; Rhea 31299, 31300, 31301, 31302; also called perillyl aldehyde dehydrogenase
Aldehyde:NAD+ oxidoreductase (rxn05853): H2O + NAD + RCHO <=> NADH + Carboxylic acid + H+. EC 1.2.1.3, 1.2.1.5; KEGG R00538; Rhea 10652, 10653, 10654, 10655, 11804, 11805
aldehyde:NAD+ oxidoreductase (rxn05879): H2O + NAD + RCHO <=> NADH + H+ + Acid. EC 1.2.1.3, 1.2.1.5; not balanced as written (CPDFORMERROR)
R05238 (rxn06890): H2O + cis-3-Chloroallyl aldehyde => 3 H+ + cis-3-Chloroacrylic acid. EC 1.2.1.3; dG'0 -22.1 +/- 0.6 kcal/mol (eQuilibrator); KEGG R05238; not balanced as written (CI:2)
1-octanal dehydrogenase (NAD+) (rxn09975): H2O + NAD + octanal <=> NADH + 2 H+ + octanoate. EC 1.2.1.3; MetaCyc ALDEHYDE-DEHYDROGENASE-NADORNOP+-RXN, R222-RXN; also called aldehyde dehydrogenase (octanal, NAD); octanal dehydrogenase
octanal dehydrogenase (rxn12234): H2O + NAD + 1-Octanal => NADH + 2 H+ + octanoate. EC 1.2.1.3; dG'0 -8.7 +/- 0.5 kcal/mol (eQuilibrator); MetaCyc R222-RXN; Rhea 44100, 44101, 44102, 44103; also called Aldehyde dehydrogenase (NAD+); fatty aldehyde dehydrogenase
Aldehyde:NAD+ oxidoreductase (rxn15053): H2O + NAD + RCHO <=> NADH + H+ + Fatty acid. EC 1.2.1.3, 1.2.1.5; KEGG R00631
RXN-11619.c (rxn19111): H2O + NAD + 2-trans,6-trans-Farnesal => NADH + 2 H+ + Farnesoic acid. EC 1.2.1.3, 1.2.1.94; dG'0 -8.6 +/- 0.4 kcal/mol (eQuilibrator); MetaCyc ALDEHYDE-DEHYDROGENASE-NADORNOP+-RXN, RXN-11619; Rhea 24216, 24217, 24218, 24219
CoA-independent aldehyde dehydrogenase (rxn19121): H2O + NAD + Aldehydes <=> NADH + H+ + Carboxylates. EC 1.2.1.3; MetaCyc ALDHDEHYDROG-RXN; also called NAD-aldehyde dehydrogenase; NAD-dependent 4-hydroxynonenal dehydrogenase; NAD-dependent aldehyde dehydrogenase; NAD-linked aldehyde dehydrogenase